Reaction: NAD+ + 3-(2-Hydroxyphenyl)propanoate <-> NADH + H+ + 2-Coumarate (SABIO-RK)